Reaction: Rtotalcrn c (MNXM727534) [side 1] = Rtotalcrn c (MNXM727534) [side 2]
Mass and charge balanced. Transport between compartments.
Compounds:
- Rtotalcrn c (MNXM727534; biggM:Rtotalcrn), C8H14NO4*, charge 0, SMILES [*]C(=O)O[C@H](CC(=O)[O-])C[N+](C)(C)C

The same reaction in each source database:
- BiGG: Rtotalcrn c [mitochondrion] = Rtotalcrn c [cytosol]

Names: R group transport into the mitochondria

Source identifiers: BiGG RTOTALCRNt
MetaNetX MNXR151745
